Possible Homo sapiens genes, matched automatically to the figure's text: JAK1, STAT2, STAT1, IRF9, IFIT1, IFITM1, IRF1, PSMB8

Caption: Interferon signaling. Significant up-regulation of genes was also observed in the canonical interferon signaling pathway. Up-regulated genes are highlighted in red.
Paper: Activation of counter-regulatory mechanisms in a rat renal acute rejection model. Bayram Edemir, et al. BMC Genomics. 2008;9:71-71. PMC2262896, Figure 6
Pathway figure: Interferon signaling
